A human disease entry

[Genes]
* IL18BP (interleukin 18 binding protein)

The disease described above: Fulminant viral hepatitis
KEGG disease H02591
Category: Immune system disease

Fulminant viral hepatitis (FVH) is a devastating and unexplained condition that strikes otherwise healthy individuals during primary infection with common liver-tropic viruses. FVH caused by inborn errors in IL18BP have been reported. IL18BP encodes IL-18 binding protein. IL18BP is the naturally occurring antagonist of IL-18.

[Parent group]
* Fulminant hepatic failure

[Classification]
* Human diseases in ICD-11 classification > 04 Diseases of the immune system > Autoinflammatory disorders > 4A60  Monogenic autoinflammatory syndromes

[Cross-references]
* ICD-11: 4A60
* MeSH: D056660
* OMIM: 618549

[References]
* Belkaya S et al. Inherited IL-18BP deficiency in human fulminant viral hepatitis. J Exp Med 216:1777-1790 (2019) doi:10.1084/jem.20190669
* Rood JE and Behrens EM. Inherited Autoinflammatory Syndromes. Annu Rev Pathol 17:227-249 (2022) doi:10.1146/annurev-pathmechdis-030121-041528
